Organism: Methanoculleus marisnigri (strain ATCC 35101 / DSM 1498 / JR1)

Sub-pathway: D-glyceraldehyde 3-phosphate from glycerone phosphate
Step 1 of 1: Triosephosphate isomerase, gene tpiA (Memar_1292), UniProt A3CV22, EC 5.3.1.1
  D-glyceraldehyde 3-phosphate = dihydroxyacetone phosphate [RHEA:18585]
  Location: Cytoplasm
  Function: Involved in the gluconeogenesis. Catalyzes stereospecifically the conversion of dihydroxyacetone phosphate (DHAP) to D-glyceraldehyde-3-phosphate (G3P).
  Evidence for the pathway: by sequence model

Sub-pathway: pyruvate from D-glyceraldehyde 3-phosphate
Step 1 of 5: Glyceraldehyde-3-phosphate dehydrogenase, gene gap (Memar_2497), UniProt A3CYG8, EC 1.2.1.59
  D-glyceraldehyde 3-phosphate + phosphate + NADP(+) = (2R)-3-phospho-glyceroyl phosphate + NADPH + H(+) [RHEA:10296]
  D-glyceraldehyde 3-phosphate + phosphate + NAD(+) = (2R)-3-phospho-glyceroyl phosphate + NADH + H(+) [RHEA:10300]
  Location: Cytoplasm
  Evidence for the pathway: by sequence model
Step 3 of 5: 2,3-bisphosphoglycerate-independent phosphoglycerate mutase, gene apgM (Memar_0425), UniProt A3CSK8, EC 5.4.2.12
  (2R)-2-phosphoglycerate = (2R)-3-phosphoglycerate [RHEA:15901]
  Function: Catalyzes the interconversion of 2-phosphoglycerate and 3-phosphoglycerate.
  Evidence for the pathway: by sequence model

Pathway: glycolysis (carbohydrate degradation) in Methanoculleus marisnigri (strain ATCC 35101 / DSM 1498 / JR1).
